USP13: pathway-derived functional interactions
Reactome functional interaction network. Organism: Homo sapiens.

- USP13 acts on [catalysis] PTEN.
- USP13 is acted on by [expression control] E2F1.
- USP13 is functionally linked, without direction, to [same complex, shared input] SIAH2, SKP2, UFD1.
- USP13 is functionally linked, without direction, to [same complex] BECN1, USP10.